25-hydroxyvitamin D2 (Homo sapiens): relations recorded in Recon X
Pathway Commons derived these pairs by rule from the database's reactions. Any PMIDs belong to those reactions, and may not test the pair.

25-hydroxyvitamin D2 is produced from vitamin D2 [PMID 7690968].